Reaction: PMF (MNXM01) [side 1] + beta-D-fructopyranose (MNXM43814) [side 1] = PMF (MNXM01) [side 2] + beta-D-fructopyranose (MNXM43814) [side 2]
Mass and charge balanced. Transport between compartments.

The same reaction in each source database:
- ModelSEED: H+ [outside] + beta-D-fructopyranose [outside] = H+ [inside] + beta-D-fructopyranose [inside]

Names: TRANS-RXNAVI-26524.ce.brachyexp.CPD-10726_CPD-10726

Source identifiers: ModelSEED rxn29566
MetaNetX MNXR178853
